Relations of Homo sapiens DEF6 in Comparative Toxicogenomics Database, through Pathway Commons
Gene-to-gene relations here were derived automatically, often by joining two papers through a shared chemical. They need not mean that one gene acts on the other.

DEF6 has its expression controlled by NOG [PMID 27188386].
DEF6 is affected by Arsenic [PMID 25304211]; CGP 52608 [PMID 28238834]; FR900359 [PMID 37730182]; S-(1,2-dichlorovinyl)-L-cysteine [PMID 35811015]; acrylamide [PMID 32763439]; aflatoxin B1 [PMID 27153756, 30157460]; aristolochic acid A [PMID 33212167]; benzo[a]pyrene [PMID 27901495]; bisphenol A [PMID 31601247]; bortezomib [PMID 20977926]; cadmium atom [PMID 35301059]; cisplatin [PMID 27392435]; copper(II) sulfate [PMID 19549813]; dorsomorphin [PMID 27188386]; entinostat [PMID 26272509, 27188386]; ethyl methanesulfonate [PMID 23649840]; ethylparaben [PMID 37690743]; fulvestrant [PMID 31601247]; hydrogen peroxide [PMID 20044591]; ivermectin [PMID 32959892]; lipopolysaccharide [PMID 35811015]; methyl methanesulfonate [PMID 23649840]; nickel atom [PMID 25583101]; ozone [PMID 35430440]; puromycin [PMID 22829599].
DEF6 is affected by sodium arsenite [PMID 22829599]; trichostatin A [PMID 24935251, 28542535]; valproic acid [PMID 24383497, 26272509, 27188386].
DEF6 is in a complex with RORA.